RHEA:54444: dihydroflavanol 4-reductase

Enzyme classification: EC 1.1.1.219, dihydroflavanol 4-reductase
Equation: a (2R,3S,4S)-leucoanthocyanidin + NADP(+) = a (2R,3R)-dihydroflavonol + NADPH + H(+)
Left side:
- a (2R,3S,4S)-leucoanthocyanidin [(2R,3S,4S)-leucoanthocyanidin]: CHEBI:138176; formula C15H5O3R9, charge 0; SMILES *c1c(*)c(*)c([C@H]2Oc3c(*)c(*)c(*)c(*)c3[C@H](O)[C@@H]2O)c(*)c1*
- NADP(+) [NADP(3−)]: CHEBI:58349; formula C21H25N7O17P3, charge -3; SMILES NC(=O)c1ccc[n+]([C@@H]2O[C@H](COP(=O)([O-])OP(=O)([O-])OC[C@H]3O[C@@H](n4cnc5c(N)ncnc54)[C@H](OP(=O)([O-])[O-])[C@@H]3O)[C@@H](O)[C@H]2O)c1
Right side:
- a (2R,3R)-dihydroflavonol [(2R,3R)-dihydroflavonol]: CHEBI:138188; formula C15H3O3R9, charge 0; SMILES *c1c(*)c(*)c([C@H]2Oc3c(*)c(*)c(*)c(*)c3C(=O)[C@@H]2O)c(*)c1*
- NADPH [NADPH(4−)]: CHEBI:57783; formula C21H26N7O17P3, charge -4; SMILES NC(=O)C1=CN([C@@H]2O[C@H](COP(=O)([O-])OP(=O)([O-])OC[C@H]3O[C@@H](n4cnc5c(N)ncnc54)[C@H](OP(=O)([O-])[O-])[C@@H]3O)[C@@H](O)[C@H]2O)C=CC1
- H(+) [hydron]: CHEBI:15378; formula H, charge 1; SMILES [H+]
Reaction SMILES (left to right): *C1=C(*)C(*)=C([C@H]2OC3=C(*)C(*)=C(*)C(*)=C3[C@H](O)[C@@H]2O)C(*)=C1*.NC(=O)C1=CC=C[N+]([C@@H]2O[C@H](COP(=O)([O-])OP(=O)([O-])OC[C@H]3O[C@@H](N4C=NC5=C4N=CN=C5N)[C@H](OP(=O)([O-])[O-])[C@@H]3O)[C@@H](O)[C@H]2O)=C1>>*C1=C(*)C(*)=C([C@H]2OC3=C(*)C(*)=C(*)C(*)=C3C(=O)[C@@H]2O)C(*)=C1*.NC(=O)C1=CN([C@@H]2O[C@H](COP(=O)([O-])OP(=O)([O-])OC[C@H]3O[C@@H](N4C=NC5=C4N=CN=C5N)[C@H](OP(=O)([O-])[O-])[C@@H]3O)[C@@H](O)[C@H]2O)C=CC1.[H+]
Status: approved, chemically balanced.
Gene Ontology function: GO:0045552 dihydroflavanol 4-reductase activity
Cross-references: MetaCyc RXN-17678; KEGG R11500
Comment: Published in: "Enzymatic reduction of (+)-dihydroflavonols to flavan-3,4-cis- diols with flower extracts from Matthiola incana and its role in anthocyanin biosynthesis." Heller, W., Forkmann, G., Britsch, L. and Grisebach, H. Planta 165 (1985) 284–287.
Specific form of: a secondary alcohol + NADP(+) = a ketone + NADPH + H(+) (RHEA:19257)
General form of 1 reaction(s):
- (2R,3S,4S)-3,4-leucopelargonidin + NADP(+) = (2R,3R)-dihydrokaempferol + NADPH + H(+) (RHEA:23016)

Enzymes curated in Swiss-Prot (14 proteins, 14 organisms):
- Malus domestica (Apple) (Pyrus malus): DFR, Bifunctional dihydroflavonol 4-reductase/flavanone 4-reductase (Q9XES5; experimental; PMID:12667486)
- Pyrus communis (Pear) (Pyrus domestica): DFR, Bifunctional dihydroflavonol 4-reductase/flavanone 4-reductase (Q84KP0; experimental; PMID:12667486)
- Antirrhinum majus (Garden snapdragon): DFRA, Dihydroflavonol 4-reductase (P14721; by similarity)
- Arabidopsis thaliana (Mouse-ear cress): DFRA, Dihydroflavonol 4-reductase (P51102; by similarity)
- Callistephus chinensis (China aster) (Callistemma chinense): F, Dihydroflavonol 4-reductase (P51103; by similarity)
- Dianthus caryophyllus (Carnation) (Clove pink): A, Dihydroflavonol 4-reductase (P51104; by similarity)
- Gerbera hybrida (Daisy): DFR, Dihydroflavonol 4-reductase (P51105; by similarity)
- Hordeum vulgare (Barley): ANT18, Dihydroflavonol 4-reductase (P51106; by similarity)
- Medicago sativa (Alfalfa): DFR1, Dihydroflavonol 4-reductase (P51109; by similarity)
- Petunia hybrida (Petunia): DFRA, Dihydroflavonol 4-reductase (P14720; by similarity)
- Solanum lycopersicum (Tomato) (Lycopersicon esculentum): Dihydroflavonol 4-reductase (P51107; by similarity)
- Synechocystis sp. (strain ATCC 27184 / PCC 6803 / Kazusa): dfrA, Putative dihydroflavonol 4-reductase (P73212)
- Vitis vinifera (Grape): DFR, Dihydroflavonol 4-reductase (P51110; by similarity)
- Zea mays (Maize): A1, Dihydroflavonol 4-reductase (P51108; by similarity)

Literature: PMID:3293532, PMID:12667486, PMID:16664326, PMID:21701830
